# Alpha-D-ribose 1-methylphosphonate 5-triphosphate synthase subunit PhnI (phnI, PA3378)

Organism: Pseudomonas aeruginosa PAO1
General function: organic phosphonate catabolic process
Specific function: Together with PhnG, PhnH and PhnL is required for the transfer of the ribose triphosphate moiety from ATP to methyl phosphonate. PhnI alone has nucleosidase activity, catalyzing the hydrolysis of ATP or GTP forming alpha-D-ribose 5-triphosphate and adenine or guanine, respectively.

## Pathways
Phosphonate and phosphinate metabolism (pae00440)

## Metabolites
Adenine; Adenosine triphosphate; alpha-D-Ribose 1-methylphosphonate 5-triphosphate; Methylphosphonate

## Gene Ontology
Function: organic phosphonate catabolic process; transferase activity